# Kuwanone G
KEGG compound C10099

Properties
Formula: C40H36O11
Exact mass: 692.2258
Mol weight: 692.70

Classification
Phytochemical compounds > Flavonoids > Complex flavonoids > Diels-Alder adduct of chalcone

Cross-references
CAS: 75629-19-5
PubChem: 12285
ChEBI: 6146
KNApSAcK: C00001063
J-GLOBAL: J47.923C
